Complex: BLOC-1 complex
Organism: Mus musculus
Complex Portal accession: CPX-1913
Also called: BLOC1S1-BLOC1S2-BLOC1S3-BLOC1S4-BLOC1S5-BLOC1S6-BLOC1S7-BLOC1S8 complex; BL1S1-BL1S2-BL1S3-BL1S4-BL1S5-BL1S6-DTBP1-SNAPN complex; Biogenesis of lysosome-related organelles complex 1
Assembly: Heterooctamer

Critical for melanosome biogenesis and also implicated in neurological function and disease. Implicated in the formation and/or maturation of tubular vesicular intermediates between endosomes and lysosome-related organelles. Possible role in intracellular protein trafficking.

Properties: Consists of eight globular domains of approximately equal diameter (30 A) connected in a linear chain, approx. 300A long and 30A in diameter. The individual domains are flexibly connected such that the linear chain undergoes bending by as much as 45 degrees. The complex is elongated, with the heterotrimeric subcomplexes forming separate arms. Two stable subcomplexes have been identified, pallidin-Cappuccino-BLOS1 and dysbindin-Snapin-BLOS2, but no distinct role has been identifed for these sub-complexes.

Gene Ontology: melanosome organization (GO:0032438); BLOC-1 complex (GO:0031083)

Components:
Bloc1s1 (Biogenesis of lysosome-related organelles complex 1 subunit 1, UniProt O55102), 1 copy
Bloc1s3 (Biogenesis of lysosome-related organelles complex 1 subunit 3, UniProt Q5U5M8), 1 copy
Bloc1s5 (Biogenesis of lysosome-related organelles complex 1 subunit 5, UniProt Q8R015), 1 copy
Bloc1s4 (Biogenesis of lysosome-related organelles complex 1 subunit 4, UniProt Q8VED2), 1 copy
Dtnbp1 (Dysbindin, UniProt Q91WZ8), 1 copy
Bloc1s2 (Biogenesis of lysosome-related organelles complex 1 subunit 2, UniProt Q9CWG9), 1 copy
Bloc1s6 (Biogenesis of lysosome-related organelles complex 1 subunit 6, UniProt Q9R0C0), 1 copy
Snapin (SNARE-associated protein Snapin, UniProt Q9Z266), 1 copy

Evidence: biological system reconstruction evidence based on orthology evidence used in manual assertion (ECO:0005544)
References: PMID 22203680